STK38: innate immunity interactions
Curated in InnateDB. Organism: Homo sapiens.

GRK5 physically associates with STK38 (physical association). pull down, epithelial cell, breast adenocarcinoma cell line, PMID 22952844